KRTAP12-2
Organism: Homo sapiens
Identifier: P59991
Protein name: Keratin-associated protein 12-2

Regulation collected from pathway and interaction resources:
- FOXP3 (Forkhead box protein P3) regulates transcription of KRTAP12-2 [HTRIdb; PMID 20554955]
- Binding partners, no direction known: ARID5A [HuRI, IntAct; PMID 25416956, 32296183]; FHL3 [HuRI, IntAct; PMID 25416956, 32296183]; KRTAP12-1 [HuRI, IntAct; PMID 32296183]; KRTAP26-1 [HuRI, IntAct; PMID 25416956, 32296183]; KRTAP5-9 [HuRI, IntAct; PMID 25416956, 32296183]; OTX1 [HuRI, IntAct; PMID 25416956, 32296183]; SLC15A3 [HuRI, IntAct; PMID 32296183]; TNS2 [HuRI, IntAct; PMID 25416956, 32296183]; VENTX [HuRI, IntAct; PMID 25416956, 32296183]; ZBTB9 [HuRI, IntAct; PMID 25416956, 32296183]

Intercellular roles and location: intracellular